MNXR145864: (S)-limonene 7-monooxygenase

Reaction: (4S)-limonene (MNXM1372148) + a reduced flavin (MNXM728238) + O2 (MNXM735438) = an oxidized flavin (MNXM729100) + (4S)-perillyl alcohol (MNXM731537) + H2O (WATER)
Not balanced or not checked.
Compounds:
- (4S)-limonene (MNXM1372148; chebi:15383), C10H16, charge 0, SMILES C=C(C)[C@@H]1CC=C(C)CC1
- a reduced flavin (MNXM728238; chebi:62787), C12H11N4O2*, charge 0, SMILES [*]N1C2=CC(C)=C(C)C=C2NC2=C1NC(=O)NC2=O
- O2 (MNXM735438; chebi:15379), O2, charge 0, SMILES O=O
- an oxidized flavin (MNXM729100; chebi:60531), C12H8N4O2*, charge -1, SMILES [*]N1C2=CC(C)=C(C)C=C2N=C2C(=O)[N-]C(=O)N=C21
- (4S)-perillyl alcohol (MNXM731537; chebi:10782), C10H16O, charge 0, SMILES C=C(C)[C@@H]1CC=C(CO)CC1
- H2O (WATER; mnx:WATER), H2O, charge 0, SMILES [H]O[H]
EC numbers: 1.14.14.52 ((S)-limonene 7-monooxygenase)

The same reaction in each source database:
- MetaCyc --LIMONENE-7-MONOOXYGENASE-RXN: (4S)-limonene + dioxygen + a reduced [NADPH-hemoprotein reductase] => (S)-perillyl alcohol + an oxidized [NADPH-hemoprotein reductase] + H2O
